TFAP2C: innate immunity interactions
Curated in InnateDB. Organism: Homo sapiens.

- ELAVL1 interacts with TFAP2C (physical association; TFAP2C rna). anti bait coimmunoprecipitation, epithelial cell, cervical cancer cell line, PMID 19322201